Pathway figure: The “stimulatory” pathway of WNK4
Paper: Exploring the intricate regulatory network controlling the thiazide-sensitive NaCl cotransporter (NCC). Henrik Dimke. Pflugers Arch. 2011 Dec;462(6):767-777. PMC3215886, F3

Caption: The “stimulatory” pathway of WNK4. a Activation of WNK4 by angiotensin II potentially occurring via elevations in intracellular Ca2+. In this state, WNK4 stimulates the SPAK/OSR1 pathway. Cl−-depletion and K+-depletion activates WNK1, thereby activating the SPAK and OSR1 kinases. In both cases, activation of the STE20 kinases leads to increased phosphorylation level of NCC. The augmented phosphorylation level of NCC increases cotransport activity. b Potential mechanism whereby gain-of-function mutations in WNK4 causes PHAII. Increased activity of WNK4 due to PHAII mutations increases its stimulatory effect on the SPAK/OSR1 pathway. This enhances phosphorylation of NCC and thereby increases NaCl transport, leading to PHAII. c An increase in the expression of WNK1 stimulates the activation of the SPAK/OSR1 kinases, which subsequently increases the phosphorylation level of NCC
